Text mining of the figure suggests these Homo sapiens genes: CCNC, CDK8, CDK3, CDK19
Text mining of the figure suggests these Mus musculus genes: Ccnc, Cdk8, Cdk3, Cdk19

Caption: Cyclin C-Cdk8/19/3 inhibit the Notch pathway by phosphorylating the Notch intracellular fragment (NICD) and promoting its degradation in leukemic T cells. In canonical Notch signaling, a contiguous cell exposes a Notch ligand which is recognized by a Notch receptor paralog on a receiving cell. Subsequently, a two-step proteolytic cleavage produces NICD which stimulates with a transcriptionally paused RNA Pol II complex resulting in the downstream expression of genes involved in stem cell differentiation and self-renewal.
Paper: Cyclin C: The Story of a Non-Cycling Cyclin. Jan Ježek, et al. Biology (Basel). 2019 Mar;8(1):3. PMC6466611, F6
Pathway figure: Cyclin C-Cdk8/19/3 inhibit the Notch pathway by phosphorylating the Notch intracellular fragment (NICD) and promoting its degradation in leukemic T cells
